MNXR131409: protein-ribulosamine 3-kinase

Reaction: Ribulosecadaverine (MNXM169014) + ATP (MNXM3) = Ribulosecadaverine 3-phosphate (MNXM169015) + ADP (MNXM40333)
Not balanced or not checked.
Compounds:
- Ribulosecadaverine (MNXM169014; sabiorkM:27832)
- ATP (MNXM3; chebi:30616), C10H12N5O13P3, charge -4, SMILES NC1=NC=NC2=C1N=CN2[C@@H]1O[C@H](COP(=O)([O-])OP(=O)([O-])OP(=O)([O-])[O-])[C@@H](O)[C@H]1O
- Ribulosecadaverine 3-phosphate (MNXM169015; sabiorkM:27831)
- ADP (MNXM40333; chebi:456216), C10H12N5O10P2, charge -3, SMILES NC1=NC=NC2=C1N=CN2[C@@H]1O[C@H](COP(=O)([O-])OP(=O)([O-])[O-])[C@@H](O)[C@H]1O
EC numbers: 2.7.1.172 (protein-ribulosamine 3-kinase)

The same reaction in each source database:
- SABIO-RK 12614: ATP + Ribulosecadaverine = ADP + Ribulosecadaverine 3-phosphate
